PPP6R3: pathway-derived functional interactions
Reactome functional interaction network. Organism: Homo sapiens.

PPP6R3 acts on [activation, catalysis] ACD, POT1, TERF1, TERF2, TERF2IP, TINF2.
PPP6R3 acts on [activation] DKC1, GAR1, NHP2, NOP10, RTEL1, TERT, WRAP53.
PPP6R3 acts on [catalysis] SEC24A, SEC24B, SEC24C, SEC24D.
PPP6R3 acts on and is inhibited (-) by [activation, inhibition] CDK2.
PPP6R3 is functionally linked, without direction, to [same complex] ANKRD28, PPP6C.